Reaction: NADH (MNXM10) + H(+) (MNXM1) + a [pyruvate dehydrogenase E2 protein] N6-lipoyl-L-lysine (MNXM9070) = a [pyruvate dehydrogenase E2 protein] N6-dihydrolipoyl-L-lysine (MNXM12830) + NAD(+) (MNXM8)
Mass and charge balanced.
Compounds:
- NADH (MNXM10; chebi:57945), C21H27N7O14P2, charge -2, SMILES NC(=O)C1=CN([C@@H]2O[C@H](COP(=O)([O-])OP(=O)([O-])OC[C@H]3O[C@@H](N4C=NC5=C4N=CN=C5N)[C@H](O)[C@@H]3O)[C@@H](O)[C@H]2O)C=CC1
- H(+) (MNXM1; mnx:PROTON), H, charge 1, SMILES [H+]
- a [pyruvate dehydrogenase E2 protein] N6-lipoyl-L-lysine (MNXM9070; metacycM:Pyruvate-dehydrogenase-lipoate), C15H26N2O2S2*2, charge 0, SMILES [*]CC(=O)C(CCCCNC(=O)CCCC[C@H]1CCSS1)N[*]
- a [pyruvate dehydrogenase E2 protein] N6-dihydrolipoyl-L-lysine (MNXM12830; metacycM:Pyruvate-dehydrogenase-dihydrolipoate), C15H28N2O2S2*2, charge 0, SMILES [*]CC(=O)C(CCCCNC(=O)CCCCC(S)CCS)N[*]
- NAD(+) (MNXM8; chebi:57540), C21H26N7O14P2, charge -1, SMILES NC(=O)C1=CC=C[N+]([C@@H]2O[C@H](COP(=O)([O-])OP(=O)([O-])OC[C@H]3O[C@@H](N4C=NC5=C4N=CN=C5N)[C@H](O)[C@@H]3O)[C@@H](O)[C@H]2O)=C1

The same reaction in each source database:
- MetaCyc: a [pyruvate dehydrogenase E2 protein] N6-dihydrolipoyl-L-lysine + NAD+ => a [pyruvate dehydrogenase E2 protein] N6-lipoyl-L-lysine + NADH + H+
- ModelSEED: NAD + Pyruvate-dehydrogenase-dihydrolipoate = NADH + H+ + Pyruvate-dehydrogenase-lipoate

Names: RXN0-1132.c; RXN0-1132.d; RXN0-1132.m; RXN0-1132.r; dihydrolipoyl dehydrogenase
EC numbers: 1.8.1.4 (dihydrolipoyl dehydrogenase)
Source identifiers: MetaCyc RXN0-1132, ModelSEED rxn25977, ModelSEED rxn28549, ModelSEED rxn28550, ModelSEED rxn38513
MetaNetX MNXR123103
